LRP5 Regulates Development of Lung Microvessels and Alveoli through the Angiopoietin-Tie2 Pathway
LRP5 Regulates Development of Lung Microvessels and Alveoli through the Angiopoietin-Tie2 Pathway. Tadanori Mammoto, et al. PLoS One. 2012;7(7):e41596. PMC3404972, F7

Angiogenesis and alveolar formation in the lung can be controlled by LRP5-Tie2 signaling depending on the Ang1/Ang2 ratio. In normal postnatal lung development where Ang1 is dominant, LRP5, an essential component of the canonical Wnt signaling pathway, increases Tie2 expression in ECs and stimulates (downward arrow symbols) neonatal lung vascular and alveolar development. However, LRP5-Tie2 signaling inhibits (T-bar symbol) vascular and alveolar development when the lungs are exposed to hyperoxia in which Ang2 is upregulated.

Possible Homo sapiens genes, matched automatically to the figure's text: ANGPT1, TM7SF2, ANGPT2, VPS51, LRP5, TEK
